# 3-amino-2-hydroxy-4-methoxybenzoate diazotase
EC 6.7.1.1
Class: Ligases > Forming nitrogen-nitrogen bonds > Forming diazo bonds
Systematic name: 3-amino-2-hydroxy-4-methoxybenzoate:nitrite ligase (AMP-forming)
Also called: creM (gene name)

[Reaction]
  ATP + 3-amino-2-hydroxy-4-methoxybenzoate + nitrite = AMP + diphosphate + cremeomycin + H2O

[Reactions in KEGG]
  ATP + 3-Amino-2-hydroxy-4-methoxybenzoate + Nitrite <=> AMP + Diphosphate + Cremeomycin + H2O (R12943)

[Substrates]
  ATP; 3-amino-2-hydroxy-4-methoxybenzoate; nitrite

[Products]
  AMP; diphosphate; cremeomycin; H2O

[Pathways]
  Biosynthesis of various antibiotics (map00998)
  Metabolic pathways (map01100)
  Biosynthesis of secondary metabolites (map01110)

[Comment]
  The enzyme, characterized from Streptomyces cremeus, catalyses the last step in the biosynthesis of the ortho-diazoquinone cremeomycin.

[Orthologs]
  3-amino-2-hydroxy-4-methoxybenzoate diazotase (creM, K25598)

[History]
  EC 6.7.1.1 created 2021

[References]
  Waldman AJ and Balskus EP. Discovery of a Diazo-Forming Enzyme in Cremeomycin Biosynthesis. J Org Chem 83:7539-7546 (2018) PMID:29771512
